CLIP3: innate immunity interactions
Curated in InnateDB. Organism: Homo sapiens.

AKT1 interacts with CLIP3 (physical association). anti tag coimmunoprecipitation, kidney cell line, PMID 19139280; pull down, kidney cell line, PMID 19139280; affinity chromatography technology, PMID 19139280
CLIP3 interacts with AKT2 (physical association). anti tag coimmunoprecipitation, kidney cell line, PMID 19139280; affinity chromatography technology, PMID 19139280
CLIP3 interacts with Akt1 (physical association). anti tag coimmunoprecipitation, kidney cell line, PMID 19139280